Pathway figure: Polyamine synthesis pathway
Paper: Changes in Whole Blood Polyamine Levels and Their Background in Age-Related Diseases and Healthy Longevity. Kuniyasu Soda, et al. Biomedicines. 2023 Oct;11(10). PMC10604715, F1

Caption: Polyamine synthesis pathway. Spermidine synthase and spermine synthase catalyze the addition of aminopropyl groups to putrescine and spermidine to synthesize spermidine and spermine, respectively. Aminopropyl groups are donated by decarboxylated S-adenosylmethionine (dcSAM), which is converted from S-adenosylmethionine (SAM) by the enzymatic activities of adenosylmethionine decarboxylase (AdoMetDC).
